A drug group

## Class
* Neuropsychiatric agent
* DG01478  Dopamine antagonist
* DG01474  Dopamine D2-receptor antagonist
* DG03200  Antipsychotic agent
* DG01905  Phenothiazine antipsychotics

The drug group described above: Trifluoperazine
KEGG drug group DG00877

## Members
* D08636  Trifluoperazine (INN)
* D00799  Trifluoperazine hydrochloride (JAN/USP)  <US>
* D01448  Trifluoperazine maleate (JAN)

## Comment
* ATC code: N05AB06
